Organism: Escherichia coli (strain SE11)

Sub-pathway: L-histidine from 5-phospho-alpha-D-ribose 1-diphosphate
Step 1 of 9: ATP phosphoribosyltransferase, gene hisG (ECSE_2293), UniProt B6I846, EC 2.4.2.17
  1-(5-phospho-beta-D-ribosyl)-ATP + diphosphate = 5-phospho-alpha-D-ribose 1-diphosphate + ATP [RHEA:18473]
  Cofactors: Mg(2+)
  Regulation: Feedback inhibited by histidine.
  Location: Cytoplasm
  Function: Catalyzes the condensation of ATP and 5-phosphoribose 1-diphosphate to form N'-(5'-phosphoribosyl)-ATP (PR-ATP). Has a crucial role in the pathway because the rate of histidine biosynthesis seems to be controlled primarily by regulation of HisG enzymatic activity.
  Evidence for the pathway: by sequence model
Step 4 of 9: 1-(5-phosphoribosyl)-5-[(5-phosphoribosylamino)methylideneamino] imidazole-4-carboxamide isomerase, gene hisA (ECSE_2298), UniProt B6I851, EC 5.3.1.16
  1-(5-phospho-beta-D-ribosyl)-5-[(5-phospho-beta-D-ribosylamino)methylideneamino]imidazole-4-carboxamide = 5-[(5-phospho-1-deoxy-D-ribulos-1-ylimino)methylamino]-1-(5-phospho-beta-D-ribosyl)imidazole-4-carboxamide [RHEA:15469]
  Location: Cytoplasm
  Evidence for the pathway: by sequence model
Step 5 of 9: Imidazole glycerol phosphate synthase subunit HisF, gene hisF (ECSE_2299), UniProt B6I896, EC 4.3.2.10
  5-[(5-phospho-1-deoxy-D-ribulos-1-ylimino)methylamino]-1-(5-phospho-beta-D-ribosyl)imidazole-4-carboxamide + L-glutamine = D-erythro-1-(imidazol-4-yl)glycerol 3-phosphate + 5-amino-1-(5-phospho-beta-D-ribosyl)imidazole-4-carboxamide + L-glutamate + H(+) [RHEA:24793]
  Location: Cytoplasm
  Function: IGPS catalyzes the conversion of PRFAR and glutamine to IGP, AICAR and glutamate. The HisF subunit catalyzes the cyclization activity that produces IGP and AICAR from PRFAR using the ammonia provided by the HisH subunit.
  Evidence for the pathway: by sequence model
Step 7 of 9: Histidinol-phosphate aminotransferase, gene hisC (ECSE_2295), UniProt B6I848, EC 2.6.1.9
  L-histidinol phosphate + 2-oxoglutarate = 3-(imidazol-4-yl)-2-oxopropyl phosphate + L-glutamate [RHEA:23744]
  Cofactors: pyridoxal 5'-phosphate
  Evidence for the pathway: by sequence model

Pathway: L-histidine biosynthesis (amino-acid biosynthesis) in Escherichia coli (strain SE11).
